LexA regulon
Saccharomonospora viridis DSM 43017, RegPrecise 3

Biological process: SOS response
Effector: DNA damage
Regulator family: LexA
Regulator locus tag: Svir_27590
Regulog: LexA - Frankineae/Propionibacterineae/Pseudonocardiaceae
Regulator type: Transcription factor
Regulation mode: repressor
Size: 9 genes in 5 operons
Method: comparative genomics reconstruction; positions are relative to the first gene's start codon

Regulated operons:
- gyrB-gyrA. Site: TCGAACAGTTGACCGA at -24 (score 4.6). Genes: gyrB (Svir_08220): Topoisomerase IV, subunit B (EC 5.99.1.-); gyrA (Svir_08230): Topoisomerase IV, subunit A (EC 5.99.1.-).
- lexA. Sites: TCGAACACCCGTGCGA at -165 (score 5.4); TCGAACAAACGTTTGA at -102 (score 5.1). Genes: lexA (Svir_27590): SOS-response repressor and protease LexA (EC 3.4.21.88).
- recA-recX. Site: TCGAACAGGTGTTCGG at -168 (score 5.7). Genes: recA (Svir_27820): Recombinase A; recX (Svir_27810): Regulatory protein RecX.
- ruvC-ruvA-ruvB. Site: TCGAACTGGTGTTCGC at -33 (score 5). Genes: ruvC (Svir_15060): Crossover junction endodeoxyribonuclease RuvC (EC 3.1.22.4); ruvA (Svir_15070): Holliday junction DNA helicase RuvA; ruvB (Svir_15080): Holliday junction DNA helicase RuvB.
- dnaB. Site: TCGAACAGGCGTTCGA at -44 (score 5.9). Genes: dnaB (Svir_39470): Replicative DNA helicase (EC 3.6.1.-).
